YAT1 (SGD:S000000080)
GO-CAM causal activity model. Organism: Saccharomyces cerevisiae S288C.

Annotated activities:
- YAT1 has carnitine O-palmitoyltransferase activity [PMID 8262985]
- YAT1 acts in carnitine metabolic process [PMID 11329169]
Other statements:
- YAT1 (located in mitochondrion) [PMID 16823961]